IMP biosynthesis via de novo pathway in Wolbachia sp. subsp. Drosophila simulans (strain wRi)

Class: Purine metabolism

Sub-pathway: 5-amino-1-(5-phospho-D-ribosyl)imidazole-4-carboxamide from 5-amino-1-(5-phospho-D-ribosyl)imidazole-4-carboxylate
Step 1 of 2: Phosphoribosylaminoimidazole-succinocarboxamide synthase, gene purC (WRi_009790), UniProt C0R444, EC 6.3.2.6
  5-amino-1-(5-phospho-D-ribosyl)imidazole-4-carboxylate + L-aspartate + ATP = (2S)-2-[5-amino-1-(5-phospho-beta-D-ribosyl)imidazole-4-carboxamido]succinate + ADP + phosphate + 2 H(+) [RHEA:22628]
  Evidence for the pathway: by sequence model
